IMP biosynthesis via de novo pathway in Bacillus cereus (strain ZK / E33L)

Class: Purine metabolism

Sub-pathway: 5-amino-1-(5-phospho-D-ribosyl)imidazole from N(2)-formyl-N(1)-(5-phospho-D-ribosyl)glycinamide
Step 1 of 2: Phosphoribosylformylglycinamidine synthase subunit PurL, gene purL (BCE33L0269), UniProt Q63GT3, EC 6.3.5.3
  N(2)-formyl-N(1)-(5-phospho-beta-D-ribosyl)glycinamide + L-glutamine + ATP + H2O = 2-formamido-N(1)-(5-O-phospho-beta-D-ribosyl)acetamidine + L-glutamate + ADP + phosphate + H(+) [RHEA:17129]
  Location: Cytoplasm
  Evidence for the pathway: by sequence model
Step 1 of 2: Phosphoribosylformylglycinamidine synthase subunit PurQ, gene purQ (BCE33L0268), UniProt Q63GT4, EC 6.3.5.3, 3.5.1.2
  N(2)-formyl-N(1)-(5-phospho-beta-D-ribosyl)glycinamide + L-glutamine + ATP + H2O = 2-formamido-N(1)-(5-O-phospho-beta-D-ribosyl)acetamidine + L-glutamate + ADP + phosphate + H(+) [RHEA:17129]
  L-glutamine + H2O = L-glutamate + NH4(+) [RHEA:15889]
  Location: Cytoplasm
  Function: Part of the phosphoribosylformylglycinamidine synthase complex involved in the purines biosynthetic pathway. Catalyzes the ATP-dependent conversion of formylglycinamide ribonucleotide (FGAR) and glutamine to yield formylglycinamidine ribonucleotide (FGAM) and glutamate. The FGAM synthase complex is composed of three subunits. PurQ produces an ammonia molecule by converting glutamine to glutamate. PurL transfers the ammonia molecule to FGAR to form FGAM in an ATP-dependent manner. PurS interacts with PurQ and PurL and is thought to assist in the transfer of the ammonia molecule from PurQ to PurL.
  Evidence for the pathway: by sequence model
Step 2 of 2: Phosphoribosylformylglycinamidine cyclo-ligase, gene purM (BCE33L0271), UniProt Q63GT1, EC 6.3.3.1
  2-formamido-N(1)-(5-O-phospho-beta-D-ribosyl)acetamidine + ATP = 5-amino-1-(5-phospho-beta-D-ribosyl)imidazole + ADP + phosphate + H(+) [RHEA:23032]
  Location: Cytoplasm
  Evidence for the pathway: by sequence model

Sub-pathway: 5-amino-1-(5-phospho-D-ribosyl)imidazole-4-carboxamide from 5-amino-1-(5-phospho-D-ribosyl)imidazole-4-carboxylate
Step 1 of 2: Phosphoribosylaminoimidazole-succinocarboxamide synthase, gene purC (BCE33L0266), UniProt Q63GT6, EC 6.3.2.6
  5-amino-1-(5-phospho-D-ribosyl)imidazole-4-carboxylate + L-aspartate + ATP = (2S)-2-[5-amino-1-(5-phospho-beta-D-ribosyl)imidazole-4-carboxamido]succinate + ADP + phosphate + 2 H(+) [RHEA:22628]
  Evidence for the pathway: by sequence model

Sub-pathway: 5-formamido-1-(5-phospho-D-ribosyl)imidazole-4-carboxamide from 5-amino-1-(5-phospho-D-ribosyl)imidazole-4-carboxamide (10-formyl THF route)
Step 1 of 1: Bifunctional purine biosynthesis protein PurH, gene purH (BCE33L0273), UniProt Q63GS9, EC 2.1.2.3, 3.5.4.10
  (6R)-10-formyltetrahydrofolate + 5-amino-1-(5-phospho-beta-D-ribosyl)imidazole-4-carboxamide = 5-formamido-1-(5-phospho-D-ribosyl)imidazole-4-carboxamide + (6S)-5,6,7,8-tetrahydrofolate [RHEA:22192]
  IMP + H2O = 5-formamido-1-(5-phospho-D-ribosyl)imidazole-4-carboxamide [RHEA:18445]
  Evidence for the pathway: by sequence model

Sub-pathway: IMP from 5-formamido-1-(5-phospho-D-ribosyl)imidazole-4-carboxamide
Step 1 of 1: Bifunctional purine biosynthesis protein PurH, gene purH (BCE33L0273), UniProt Q63GS9, EC 2.1.2.3, 3.5.4.10
  (6R)-10-formyltetrahydrofolate + 5-amino-1-(5-phospho-beta-D-ribosyl)imidazole-4-carboxamide = 5-formamido-1-(5-phospho-D-ribosyl)imidazole-4-carboxamide + (6S)-5,6,7,8-tetrahydrofolate [RHEA:22192]
  IMP + H2O = 5-formamido-1-(5-phospho-D-ribosyl)imidazole-4-carboxamide [RHEA:18445]
  Evidence for the pathway: by sequence model
